RPL22 (ribosomal protein L22)
Signalling relations curated in SPIKE. Organism: Homo sapiens.

- Member of: Ribosomal proteins (family); 60S ribosomal complex (complex)
- Interacts with: CDC42 (Y2H) [PMID 20936779]; AP2M1 (IP) [PMID 16713569]; GABARAPL2 (Y2H) [PMID 17145710]; ACTB (Y2H) [PMID 17145710]; IKBKE (Y2H) [PMID 17145710]; NSFL1C (IP) [PMID 16169070]; TMBIM4 (Y2H) [PMID 17145710]; CSE1L (IP) [PMID 16169070]; VHL (Y2H) [PMID 17145710]; MAP3K14 (Y2H) [PMID 14743216, 17145710]; MAGEB2 (Y2H) [PMID 17145710]; EIF1B (Y2H) [PMID 17145710]